P2Y purinoceptor 6 (gene P2RY6, UniProt Q15077, HMDBP07861, locus 11q13.5); also called P2Y6

Organism: Homo sapiens
Location: Cell membrane; Multi-pass membrane protein
General function: Involved in G-protein coupled receptor protein signaling pathway
Specific function: Receptor for extracellular UDP > UTP > ATP. The activity of this receptor is mediated by G proteins which activate a phosphatidylinositol-calcium second messenger system
Domains: 7tm_1 (PF00001)

Associated metabolites
Calcium

Gene Ontology
Component: cell part; membrane part; intrinsic to membrane; integral to membrane
Function: nucleotide receptor activity, g-protein coupled; purinergic nucleotide receptor activity, g-protein coupled; molecular transducer activity; signal transducer activity; receptor activity; transmembrane receptor activity; g-protein coupled receptor activity
Process: signaling; signaling pathway; cell surface receptor linked signaling pathway; g-protein coupled receptor protein signaling pathway

References
PMID 15489334, PMID 15498874, PMID 8670200, PMID 9286708, PMID 9268704, PMID 9412455